cholesterol,reduced-adrenal-ferredoxin:oxygen oxidoreductase (side-chain-cleaving)
KEGG reaction R02724

## Equation
Cholesterol + 3 Oxygen + 6 H+ + 6 Reduced adrenal ferredoxin <=> 4-Methylpentanal + Pregnenolone + 4 H2O + 6 Oxidized adrenal ferredoxin

## Compounds
  H2O (C00001, H2O)
  Oxygen (C00007, O2)
  H+ (C00080, H)
  Cholesterol (C00187, C27H46O)
  Reduced adrenal ferredoxin (C00662)
  Oxidized adrenal ferredoxin (C00667)
  Pregnenolone (C01953, C21H32O2)
  4-Methylpentanal (C02373, C6H12O)

## Enzymes
  cholesterol monooxygenase (side-chain-cleaving) (EC 1.14.15.6)

## Comment
  Reaction class
  RC00774  C00187_C01953
  RC00775  C00187_C02373

## Cross-references
  RHEA: 35742
